MNXR147932: R02959

Reaction: D-glutamine (MNXM1819) = D-Glutamyl-peptide (MNXM738967)
Not balanced or not checked.

The same reaction in each source database:
- ModelSEED rxn06283 (R02959): D-Glutamine = H+ + D-Glutamyl-peptide
